RTC1 (SGD:S000005498)
Organism: Saccharomyces cerevisiae S288C
Type: Gene Ontology causal activity model

Annotated activities:
- RTC1 acts in positive regulation of TORC1 signaling [genetic interaction: PMID 23716719]
- RTC1 has zinc ion binding [automatically integrated combinatorial: PMID 30358795]
Other statements:
- RTC1 (located in cytosol) [high throughput direct assay: PMID 26928762]
- RTC1 (located in fungal-type vacuole) [high throughput direct assay: PMID 14562095]
- RTC1 (part of Seh1-associated complex) [direct assay: PMID 21454883]